CDC16
Type: protein
Organism: Homo sapiens
Identifier: Q13042
Protein name: Cell division cycle protein 16 homolog

Curated causal relations that act on it:
1. CDK1 (Cyclin-dependent kinase 1) up-regulates CDC16 by phosphorylation at Ser560 (KTLKNIIsPPWDFRE).
  Evidence (PMID 14657031; Homo sapiens): Apc activation is thought to depend on apc phosphorylation and cdc20 binding. We have identified 43 phospho_sites on apc of which at least 34 are mitosis specific. Of these, 32 sites are clustered in parts of apc1 and the tetratricopeptide repeat (tpr) subunits cdc27, cdc16, cdc23 and apc7. In vitro, at least 15 of the mitotic phospho_sites can be generated by cyclin_dependent kinase 1 (cdk1), and 3 by polo_like kinase 1 (plk1). Apc phosphorylation by cdk1, but not by plk1, is sufficient for increased cdc20 binding and apc activation